Reaction: H2O + Bradykinin <-> Peptide + Phe-Arg (SABIO-RK)
MetaNetX Reaction: MNXR131442

Homo sapiens: endothelin-converting enzyme 1 (EC 3.4.24.71), ECE2 (P0DPD6). Source: Characterization of endothelin-converting enzyme-2. Implication for a role in the nonclassical processing of regulatory peptides (PMID 12560336).
  H2O + Bradykinin => Phe-Arg + Peptide; rate law Michaelis-Menten; recombinant; pH 5.5, 37 °C; Km(Bradykinin) 2.74e-05 ± 3e-06 M, concentration(Bradykinin) 1e-06 to 0.0001 M, concentration(unknown compound) 5e-10 to 3e-09 M, kcat/Km(Bradykinin) 2.1e+05 M^-1 s^-1, kcat 5.8 ± 0.3 s^-1